Pathway: peptidoglycan recycling
Organism: Xanthomonas euvesicatoria pv. vesicatoria (strain 85-10) (Xanthomonas campestris pv. vesicatoria)

Class: Cell wall biogenesis

Member: Anhydro-N-acetylmuramic acid kinase, gene anmK (XCV4012), UniProt Q3BNC0, EC 2.7.1.170
  1,6-anhydro-N-acetyl-beta-muramate + ATP + H2O = N-acetyl-D-muramate 6-phosphate + ADP + H(+) [RHEA:24952]
  Function: Catalyzes the specific phosphorylation of 1,6-anhydro-N-acetylmuramic acid (anhMurNAc) with the simultaneous cleavage of the 1,6-anhydro ring, generating MurNAc-6-P. Is required for the utilization of anhMurNAc either imported from the medium or derived from its own cell wall murein, and thus plays a role in cell wall recycling.
  Evidence for the pathway: by sequence model
Member: Beta-hexosaminidase, gene nagZ (XCV1386), UniProt Q3BVU6, EC 3.2.1.52
  Hydrolysis of terminal non-reducing N-acetyl-D-hexosamine residues in N-acetyl-beta-D-hexosaminides.
  Location: Cytoplasm
  Evidence for the pathway: by sequence model
